Organism: Escherichia coli O6:K15:H31 (strain 536 / UPEC)

Member: Acyl carrier protein, gene acpP (ECP_1086), UniProt Q0TIY0
  Location: Cytoplasm
  Function: Carrier of the growing fatty acid chain in fatty acid biosynthesis.
  Evidence for the pathway: by sequence model
Member: 3-hydroxydecanoyl-[acyl-carrier-protein] dehydratase, gene fabA (ECP_0959), UniProt Q0TJA7, EC 4.2.1.59, 5.3.3.14
  a (3R)-hydroxyacyl-[ACP] = a (2E)-enoyl-[ACP] + H2O [RHEA:13097]
  (3R)-hydroxydecanoyl-[ACP] = (2E)-decenoyl-[ACP] + H2O [RHEA:41860]
  (2E)-decenoyl-[ACP] = (3Z)-decenoyl-[ACP] [RHEA:23568]
  Location: Cytoplasm
  Function: Necessary for the introduction of cis unsaturation into fatty acids. Catalyzes the dehydration of (3R)-3-hydroxydecanoyl-ACP to E-(2)-decenoyl-ACP and then its isomerization to Z-(3)-decenoyl-ACP. Can catalyze the dehydratase reaction for beta-hydroxyacyl-ACPs with saturated chain lengths up to 16:0, being most active on intermediate chain length.
  Evidence for the pathway: by sequence model
Member: Beta-ketoacyl-[acyl-carrier-protein] synthase III, gene fabH (ECP_1083), UniProt Q0TIY3, EC 2.3.1.180
  malonyl-[ACP] + acetyl-CoA + H(+) = 3-oxobutanoyl-[ACP] + CO2 + CoA [RHEA:12080]
  Location: Cytoplasm
  Evidence for the pathway: by sequence model

Pathway: fatty acid biosynthesis (lipid metabolism) in Escherichia coli O6:K15:H31 (strain 536 / UPEC).
